Damage sensing by Nox-Ask1-MKK3-p38 signaling in the fly intestinal epithelial niche
Damage sensing by a Nox-Ask1-MKK3-p38 signaling pathway mediates regeneration in the adult Drosophila midgut. Parthive H. Patel, et al. Nat Commun. 2019;10:4365. PMC6761285, F8

Damage sensing by Nox-Ask1-MKK3-p38 signaling in the fly intestinal epithelial niche. Multiple stresses (pathogenic bacteria, detergents, and wounding) stimulate reactive oxygen species (ROS) production by NADPH oxidase (Nox), thus activating Ask1-MKK3-p38 signaling in enterocytes (EC). Cell detachment and tumor growth may also activate MKK3-p38 signaling either via Nox or Ask1. p38 signaling stimulates Upd3 expression in ECs and JAK-STAT activity in intestinal stem cells (ISCs), thus boosting ISC proliferation and supporting intestinal regeneration

Automatic matches of the figure's words to Drosophila melanogaster gene names (unchecked): ec, Nox, Ask1, upd3
